MNXR134939: 11-methyl-trans-dodec-2-enoyl-ACP:NAD+ oxidoreductase (A-specific)

Reaction: NADH (MNXM10) + 11-methyl-trans-dodec-2-enoyl-ACP (MNXM8011) = 11-methyl-dodecanoyl-ACP (MNXM8010) + NAD(+) (MNXM8)
Not balanced or not checked.
Compounds:
- NADH (MNXM10; chebi:57945), C21H27N7O14P2, charge -2, SMILES NC(=O)C1=CN([C@@H]2O[C@H](COP(=O)([O-])OP(=O)([O-])OC[C@H]3O[C@@H](N4C=NC5=C4N=CN=C5N)[C@H](O)[C@@H]3O)[C@@H](O)[C@H]2O)C=CC1
- 11-methyl-trans-dodec-2-enoyl-ACP (MNXM8011; seedM:cpd11535)
- 11-methyl-dodecanoyl-ACP (MNXM8010; seedM:cpd11536)
- NAD(+) (MNXM8; chebi:57540), C21H26N7O14P2, charge -1, SMILES NC(=O)C1=CC=C[N+]([C@@H]2O[C@H](COP(=O)([O-])OP(=O)([O-])OC[C@H]3O[C@@H](N4C=NC5=C4N=CN=C5N)[C@H](O)[C@@H]3O)[C@@H](O)[C@H]2O)=C1
EC numbers: 1.3.1.0

The same reaction in each source database:
- ModelSEED rxn05442 (11-methyl-trans-dodec-2-enoyl-ACP:NAD+ oxidoreductase (A-specific)): NADH + H+ + 11-methyl-trans-dodec-2-enoyl-ACP = NAD + 11-methyl-dodecanoyl-ACP
